Benzo(a)pyrene
Tigriopus japonicus, Comparative Toxicogenomics Database, MeSH D001564

Benzo(a)pyrene results in increased expression of mRNA:
- SOD1, SOD2 (PMID 21550634)

Benzo(a)pyrene results in decreased expression of mRNA:
- HSPB6 (PMID 16688536)
